Curated lipid reactions of one Mus musculus enzyme (SwissLipids):

1. 1-(9Z-octadecenoyl)-sn-glycero-3-phosphate + (9Z)-octadecenoyl-CoA => CoA + 1,2-di-(9Z-octadecenoyl)-sn-glycero-3-phosphate (RHEA:37132)
2. hexadecanoyl-CoA + 1-(9Z-octadecenoyl)-sn-glycero-3-phosphate => 1-(9Z-octadecenoyl)-2-hexadecanoyl-sn-glycero-3-phosphate + CoA (RHEA:37144)
3. octadecanoyl-CoA + 1-(9Z-octadecenoyl)-sn-glycero-3-phosphate => 1-(9Z-octadecenoyl)-2-octadecanoyl-sn-glycero-3-phosphate + CoA (RHEA:37148)
4. 1-(9Z-octadecenoyl)-sn-glycero-3-phosphate + (5Z,8Z,11Z,14Z)-eicosatetraenoyl-CoA => 1-(9Z-octadecenoyl)-2-(5Z,8Z,11Z,14Z-eicosatetraenoyl)-sn-glycero-3-phosphate + CoA (RHEA:37444)
5. 1-(9Z-octadecenoyl)-sn-glycero-3-phosphate + eicosanoyl-CoA => CoA + 1-(9Z-octadecenoyl)-2-eicosanoyl-sn-glycero-3-phosphate (RHEA:37452)
6. (9Z)-octadecenoyl-CoA + 1-hexadecanoyl-sn-glycero-3-phosphate => CoA + 1-hexadecanoyl-2-(9Z-octadecenoyl)-sn-glycero-3-phosphate (RHEA:33188)
7. (9Z)-octadecenoyl-CoA + 1-octadecanoyl-sn-glycero-3-phosphate => CoA + 1-octadecanoyl-2-(9Z-octadecenoyl)-sn-glycero-3-phosphate (RHEA:37164)
8. 1-(5Z,8Z,11Z,14Z-eicosatetraenoyl)-sn-glycero-3-phosphate + (9Z)-octadecenoyl-CoA => CoA + 1-(5Z,8Z,11Z,14Z-eicosatetraenoyl)-2-(9Z-octadecenoyl)-sn-glycero-3-phosphate (RHEA:37456)

This is Abhd5 (1-acylglycerol-3-phosphate O-acyltransferase ABHD5, Q9DBL9), Mus musculus.